Organism: Homo sapiens

Regulation collected from pathway and interaction resources:
ITGB1 (Integrin beta-1) activates [this gene product] [HPRD, IntAct, Lit-BM-17, Wang; PMID 12097820, 19057841, 19738201, 22623428]
ITGA4 (Integrin alpha-4) activates [this gene product] [BioGRID, Lit-BM-17, Wang; PMID 22623428, 19738201]
ALB (Albumin) acts on [this gene product] [Cellinker; PMID 16601240]
FGA (Fibrinogen alpha chain) acts on [this gene product] [Cellinker; PMID 16601240]
FGB (Fibrinogen beta chain) acts on [this gene product] [Cellinker; PMID 16601240]
FGG (Fibrinogen gamma chain) acts on [this gene product] [Cellinker; PMID 16601240]
ICAM1 (Intercellular adhesion molecule 1) activates [this gene product] [Cellinker, Wang; PMID 16601240]
ITGAD+ITGB2 complex activates [this gene product] [CellPhoneDB, SIGNOR; PMID 10438935]
VTN (Vitronectin) acts on [this gene product] [Cellinker; PMID 16601240]
Signalling regulators without a cited paper, each activates [this gene product]: CD40LG, CRP, FOSB, HERPUD1, HERPUD2, IFNG, IL18, IL4, INS, IRF6, ITGA9, LBP, PRKCA, PRKCB, PRKCD, PRKCE, PRKCG, PRKCH, PRKCQ, THBS1, TNF, TNFSF12, TRPC3, VEGFA [Wang]; NFKB1 [KEGG, Wang]; NFKB1+RELA [KEGG-MEDICUS]
Signalling regulators without a cited paper, each inhibits [this gene product]: HSD11B1, IL15, MAPK3, P2RY2, PPARG, PRKCZ [Wang]
Signalling regulators without a cited paper, each acts on [this gene product]: ITGA4+ITGB1, ITGA4+ITGB7, ITGA9+ITGB1 [CellChatDB, CellPhoneDB]
NFKB1 complex induces transcription of [this gene product] [DoRothEA-A, ExTRI, HTRI, NTNU.Curated, TFactS, TRRUST; PMID 10102704, 10329958, 10489221, 10496926, 10514490, 10553096, 10833420, 10900176, 10946302, 11243852, 11359843, 11500182, 11735124, 11916938, 12094615, 12479867, 1281211, 14684616, 15504342, 16002075, 16249517, 16271621, 16288471, 16317091, 16385502, 16453001, 17586618, 18600306, 19281832, 19422386, 19654051, 20966071, 22708120, 22849349, 23042817, 23219836, 7499419, 7529998, 7536741, 7537851, 7691889, 8547644, 8626684, 9277499, 9358747, 9468519]
NFKB1+NFKB2 complex induces transcription of [this gene product] [DoRothEA-A, ExTRI, HTRI, NTNU.Curated, TFactS, TRRUST; PMID 10102704, 10329958, 10489221, 10496926, 10514490, 10553096, 10833420, 10900176, 10946302, 11243852, 11359843, 11500182, 11735124, 11916938, 12094615, 12479867, 1281211, 14684616, 15504342, 16002075, 16249517, 16271621, 16288471, 16317091, 16385502, 16453001, 17586618, 18600306, 19281832, 19422386, 19654051, 20966071, 22708120, 22849349, 23042817, 23219836, 7499419, 7529998, 7536741, 7537851, 7691889, 8547644, 8626684, 9277499, 9358747, 9468519]
NFKB1+REL complex induces transcription of [this gene product] [DoRothEA-A, ExTRI, HTRI, NTNU.Curated, TFactS, TRRUST; PMID 10102704, 10329958, 10489221, 10496926, 10514490, 10553096, 10833420, 10900176, 10946302, 11243852, 11359843, 11500182, 11735124, 11916938, 12094615, 12479867, 1281211, 14684616, 15504342, 16002075, 16249517, 16271621, 16288471, 16317091, 16385502, 16453001, 17586618, 18600306, 19281832, 19422386, 19654051, 20966071, 22708120, 22849349, 23042817, 23219836, 7499419, 7529998, 7536741, 7537851, 7691889, 8547644, 8626684, 9277499, 9358747, 9468519]
NFKB1+RELA complex induces transcription of [this gene product] [DoRothEA-A, ExTRI, HTRI, NTNU.Curated, TFactS, TRRUST; PMID 10102704, 10329958, 10489221, 10496926, 10514490, 10553096, 10833420, 10900176, 10946302, 11243852, 11359843, 11500182, 11735124, 11916938, 12094615, 12479867, 1281211, 14684616, 15504342, 16002075, 16249517, 16271621, 16288471, 16317091, 16385502, 16453001, 17586618, 18600306, 19281832, 19422386, 19654051, 20966071, 22708120, 22849349, 23042817, 23219836, 7499419, 7529998, 7536741, 7537851, 7691889, 8547644, 8626684, 9277499, 9358747, 9468519]
NFKB1+RELB complex induces transcription of [this gene product] [DoRothEA-A, ExTRI, HTRI, NTNU.Curated, TFactS, TRRUST; PMID 10102704, 10329958, 10489221, 10496926, 10514490, 10553096, 10833420, 10900176, 10946302, 11243852, 11359843, 11500182, 11735124, 11916938, 12094615, 12479867, 1281211, 14684616, 15504342, 16002075, 16249517, 16271621, 16288471, 16317091, 16385502, 16453001, 17586618, 18600306, 19281832, 19422386, 19654051, 20966071, 22708120, 22849349, 23042817, 23219836, 7499419, 7529998, 7536741, 7537851, 7691889, 8547644, 8626684, 9277499, 9358747, 9468519]
NFKB2 complex induces transcription of [this gene product] [DoRothEA-A, ExTRI, HTRI, NTNU.Curated, TFactS, TRRUST; PMID 10102704, 10329958, 10489221, 10496926, 10514490, 10553096, 10833420, 10900176, 10946302, 11243852, 11359843, 11500182, 11735124, 11916938, 12094615, 12479867, 1281211, 14684616, 15504342, 16002075, 16249517, 16271621, 16288471, 16317091, 16385502, 16453001, 17586618, 18600306, 19281832, 19422386, 19654051, 20966071, 22708120, 22849349, 23042817, 23219836, 7499419, 7529998, 7536741, 7537851, 7691889, 8547644, 8626684, 9277499, 9358747, 9468519]
NFKB2+REL complex induces transcription of [this gene product] [DoRothEA-A, ExTRI, HTRI, NTNU.Curated, TFactS, TRRUST; PMID 10102704, 10329958, 10489221, 10496926, 10514490, 10553096, 10833420, 10900176, 10946302, 11243852, 11359843, 11500182, 11735124, 11916938, 12094615, 12479867, 1281211, 14684616, 15504342, 16002075, 16249517, 16271621, 16288471, 16317091, 16385502, 16453001, 17586618, 18600306, 19281832, 19422386, 19654051, 20966071, 22708120, 22849349, 23042817, 23219836, 7499419, 7529998, 7536741, 7537851, 7691889, 8547644, 8626684, 9277499, 9358747, 9468519]
NFKB2+RELA complex induces transcription of [this gene product] [DoRothEA-A, ExTRI, HTRI, NTNU.Curated, TFactS, TRRUST; PMID 10102704, 10329958, 10489221, 10496926, 10514490, 10553096, 10833420, 10900176, 10946302, 11243852, 11359843, 11500182, 11735124, 11916938, 12094615, 12479867, 1281211, 14684616, 15504342, 16002075, 16249517, 16271621, 16288471, 16317091, 16385502, 16453001, 17586618, 18600306, 19281832, 19422386, 19654051, 20966071, 22708120, 22849349, 23042817, 23219836, 7499419, 7529998, 7536741, 7537851, 7691889, 8547644, 8626684, 9277499, 9358747, 9468519]
NFKB2+RELB complex induces transcription of [this gene product] [DoRothEA-A, ExTRI, HTRI, NTNU.Curated, TFactS, TRRUST; PMID 10102704, 10329958, 10489221, 10496926, 10514490, 10553096, 10833420, 10900176, 10946302, 11243852, 11359843, 11500182, 11735124, 11916938, 12094615, 12479867, 1281211, 14684616, 15504342, 16002075, 16249517, 16271621, 16288471, 16317091, 16385502, 16453001, 17586618, 18600306, 19281832, 19422386, 19654051, 20966071, 22708120, 22849349, 23042817, 23219836, 7499419, 7529998, 7536741, 7537851, 7691889, 8547644, 8626684, 9277499, 9358747, 9468519]
REL complex induces transcription of [this gene product] [DoRothEA-A, ExTRI, HTRI, NTNU.Curated, TFactS, TRRUST; PMID 10102704, 10329958, 10489221, 10496926, 10514490, 10553096, 10833420, 10900176, 10946302, 11243852, 11359843, 11500182, 11735124, 11916938, 12094615, 12479867, 1281211, 14684616, 15504342, 16002075, 16249517, 16271621, 16288471, 16317091, 16385502, 16453001, 17586618, 18600306, 19281832, 19422386, 19654051, 20966071, 22708120, 22849349, 23042817, 23219836, 7499419, 7529998, 7536741, 7537851, 7691889, 8547644, 8626684, 9277499, 9358747, 9468519]
RELA complex induces transcription of [this gene product] [DoRothEA-A, ExTRI, HTRI, NTNU.Curated, TFactS, TRRUST; PMID 10102704, 10329958, 10489221, 10496926, 10514490, 10553096, 10833420, 10900176, 10946302, 11243852, 11359843, 11500182, 11735124, 11916938, 12094615, 12479867, 1281211, 14684616, 15504342, 16002075, 16249517, 16271621, 16288471, 16317091, 16385502, 16453001, 17586618, 18600306, 19281832, 19422386, 19654051, 20966071, 22708120, 22849349, 23042817, 23219836, 7499419, 7529998, 7536741, 7537851, 7691889, 8547644, 8626684, 9277499, 9358747, 9468519]
RELA+RELB complex induces transcription of [this gene product] [DoRothEA-A, ExTRI, HTRI, NTNU.Curated, TFactS, TRRUST; PMID 10102704, 10329958, 10489221, 10496926, 10514490, 10553096, 10833420, 10900176, 10946302, 11243852, 11359843, 11500182, 11735124, 11916938, 12094615, 12479867, 1281211, 14684616, 15504342, 16002075, 16249517, 16271621, 16288471, 16317091, 16385502, 16453001, 17586618, 18600306, 19281832, 19422386, 19654051, 20966071, 22708120, 22849349, 23042817, 23219836, 7499419, 7529998, 7536741, 7537851, 7691889, 8547644, 8626684, 9277499, 9358747, 9468519]
RELB complex induces transcription of [this gene product] [DoRothEA-A, ExTRI, HTRI, NTNU.Curated, TFactS, TRRUST; PMID 10102704, 10329958, 10489221, 10496926, 10514490, 10553096, 10833420, 10900176, 10946302, 11243852, 11359843, 11500182, 11735124, 11916938, 12094615, 12479867, 1281211, 14684616, 15504342, 16002075, 16249517, 16271621, 16288471, 16317091, 16385502, 16453001, 17586618, 18600306, 19281832, 19422386, 19654051, 20966071, 22708120, 22849349, 23042817, 23219836, 7499419, 7529998, 7536741, 7537851, 7691889, 8547644, 8626684, 9277499, 9358747, 9468519]
REL+RELA complex induces transcription of [this gene product] [DoRothEA-A, ExTRI, HTRI, NTNU.Curated, TFactS, TRRUST; PMID 10102704, 10329958, 10489221, 10496926, 10514490, 10553096, 10833420, 10900176, 10946302, 11243852, 11359843, 11500182, 11735124, 11916938, 12094615, 12479867, 1281211, 14684616, 15504342, 16002075, 16249517, 16271621, 16288471, 16317091, 16385502, 16453001, 17586618, 18600306, 19281832, 19422386, 19654051, 20966071, 22708120, 22849349, 23042817, 23219836, 7499419, 7529998, 7536741, 7537851, 7691889, 8547644, 8626684, 9277499, 9358747, 9468519]
REL+RELB complex induces transcription of [this gene product] [DoRothEA-A, ExTRI, HTRI, NTNU.Curated, TFactS, TRRUST; PMID 10102704, 10329958, 10489221, 10496926, 10514490, 10553096, 10833420, 10900176, 10946302, 11243852, 11359843, 11500182, 11735124, 11916938, 12094615, 12479867, 1281211, 14684616, 15504342, 16002075, 16249517, 16271621, 16288471, 16317091, 16385502, 16453001, 17586618, 18600306, 19281832, 19422386, 19654051, 20966071, 22708120, 22849349, 23042817, 23219836, 7499419, 7529998, 7536741, 7537851, 7691889, 8547644, 8626684, 9277499, 9358747, 9468519]
RELA (Transcription factor p65) induces transcription of [this gene product] [DoRothEA-A, ExTRI, HTRI, HTRIdb, KEGG, RegNetwork, TFactS, TRED, TRRD, TRRUST, DoRothEA confidence A; PMID 10329958, 10496926, 10553096, 10833420, 10946302, 11359843, 16249517, 16317091, 16385502, 16453001, 16627481, 19281832, 19422386, 20966071, 22708120, 23042817, 7536741, 7537851, 7692229]
NFKB1 (Nuclear factor NF-kappa-B p105 subunit) induces transcription of [this gene product] [DoRothEA-A, ExTRI, HTRI, HTRIdb, KEGG, NTNU.Curated, RegNetwork, TFactS, TRED, TRRD, TRRUST, DoRothEA confidence A; PMID 10329958, 10496926, 10553096, 10833420, 10946302, 11359843, 16249517, 16271621, 16317091, 16385502, 16453001, 19281832, 19422386, 20966071, 22708120, 7536741, 7537851]
FOSB+JUN complex induces transcription of [this gene product] [ExTRI, GEREDB, TRRUST; PMID 10884367, 12479867, 16271621, 19426800, 19654051, 9468519]
FOSB+JUNB complex induces transcription of [this gene product] [ExTRI, GEREDB, TRRUST; PMID 10884367, 12479867, 16271621, 19426800, 19654051, 9468519]
FOSB+JUND complex induces transcription of [this gene product] [ExTRI, GEREDB, TRRUST; PMID 10884367, 12479867, 16271621, 19426800, 19654051, 9468519]
FOSL1+JUN complex induces transcription of [this gene product] [ExTRI, GEREDB, TRRUST; PMID 10884367, 12479867, 16271621, 19426800, 19654051, 9468519]
FOSL1+JUNB complex induces transcription of [this gene product] [ExTRI, GEREDB, TRRUST; PMID 10884367, 12479867, 16271621, 19426800, 19654051, 9468519]
FOSL1+JUND complex induces transcription of [this gene product] [ExTRI, GEREDB, TRRUST; PMID 10884367, 12479867, 16271621, 19426800, 19654051, 9468519]
FOSL2+JUN complex induces transcription of [this gene product] [ExTRI, GEREDB, TRRUST; PMID 10884367, 12479867, 16271621, 19426800, 19654051, 9468519]
FOSL2+JUNB complex induces transcription of [this gene product] [ExTRI, GEREDB, TRRUST; PMID 10884367, 12479867, 16271621, 19426800, 19654051, 9468519]
FOSL2+JUND complex induces transcription of [this gene product] [ExTRI, GEREDB, TRRUST; PMID 10884367, 12479867, 16271621, 19426800, 19654051, 9468519]
FOS+JUN complex induces transcription of [this gene product] [ExTRI, GEREDB, TRRUST; PMID 10884367, 12479867, 16271621, 19426800, 19654051, 9468519]
FOS+JUNB complex induces transcription of [this gene product] [ExTRI, GEREDB, TRRUST; PMID 10884367, 12479867, 16271621, 19426800, 19654051, 9468519]
FOS+JUND complex induces transcription of [this gene product] [ExTRI, GEREDB, TRRUST; PMID 10884367, 12479867, 16271621, 19426800, 19654051, 9468519]
IRF1 (Interferon regulatory factor 1) induces transcription of [this gene product] [ARACNe-GTEx, ExTRI, TRRUST, DoRothEA confidence D; PMID 15265939, 19654051, 20864106, 22182512, 7537851, 9625761]
JUN complex induces transcription of [this gene product] [ExTRI, GEREDB, TRRUST; PMID 10884367, 12479867, 16271621, 19426800, 19654051, 9468519]
JUNB complex induces transcription of [this gene product] [ExTRI, GEREDB, TRRUST; PMID 10884367, 12479867, 16271621, 19426800, 19654051, 9468519]
JUNB+JUND complex induces transcription of [this gene product] [ExTRI, GEREDB, TRRUST; PMID 10884367, 12479867, 16271621, 19426800, 19654051, 9468519]
JUND complex induces transcription of [this gene product] [ExTRI, GEREDB, TRRUST; PMID 10884367, 12479867, 16271621, 19426800, 19654051, 9468519]
JUN+JUNB complex induces transcription of [this gene product] [ExTRI, GEREDB, TRRUST; PMID 10884367, 12479867, 16271621, 19426800, 19654051, 9468519]
JUN+JUND complex induces transcription of [this gene product] [ExTRI, GEREDB, TRRUST; PMID 10884367, 12479867, 16271621, 19426800, 19654051, 9468519]
PPARA (Peroxisome proliferator-activated receptor alpha) represses transcription of [this gene product] [ExTRI, GEREDB, NTNU.Curated; PMID 10377075, 11007963, 11459775, 16115476, 17434475, 18755353]
AR (Androgen receptor) induces transcription of [this gene product] [ExTRI, GEREDB, HTRIdb; PMID 12020745, 14684616, 18451309, 20610535]
POU2F1 (POU domain, class 2, transcription factor 1) represses transcription of [this gene product] [DoRothEA-A, ExTRI, GEREDB, HTRI, HTRIdb, NTNU.Curated, RegNetwork, TRED, TRRUST, DoRothEA confidence A; PMID 12144930, 17192276, 9694713]
JUN (Transcription factor Jun) induces transcription of [this gene product] [GEREDB, HOCOMOCO, KEGG, RegNetwork, TRED, TRRUST, DoRothEA confidence A; PMID 16271621, 9468519]
KLF4 (Krueppel-like factor 4) represses transcription of [this gene product] [ExTRI, GEREDB, NTNU.Curated; PMID 17209004, 24470523]
PPARG (Peroxisome proliferator-activated receptor gamma) represses transcription of [this gene product] [ExTRI, NTNU.Curated; PMID 11007963, 18755353]
EP300 (Histone acetyltransferase p300) induces transcription of [this gene product] [TRRUST; PMID 19281832]
FOS (Protein c-Fos) induces transcription of [this gene product] [GEREDB, KEGG; PMID 9468519]
FOXO1 (Forkhead box protein O1) induces transcription of [this gene product] [ExTRI, NTNU.Curated; PMID 21930913]
FOXP3 (Forkhead box protein P3) regulates transcription of [this gene product] [HTRIdb; PMID 20554955]
HDAC4 (Histone deacetylase 4) induces transcription of [this gene product] [TRRUST; PMID 19281832]
HOXA9 (Homeobox protein Hox-A9) induces transcription of [this gene product] [TRRUST, DoRothEA confidence D; PMID 22269951]
IKBKB (Inhibitor of nuclear factor kappa-B kinase subunit beta) represses transcription of [this gene product] [TRRUST; PMID 18600306]
SOX18 (Transcription factor SOX-18) induces transcription of [this gene product] [ExTRI, NTNU.Curated; PMID 14634005]
hsa-miR-126 targets the mRNA of [this gene product] [miRTarBase, miRecords; PMID 18227515, 31474826]
hsa-miR-95-3p targets the mRNA of [this gene product] [miRTarBase; PMID 36467343]
Small molecules without a cited paper, each acts on [this gene product]: 5743, 667490 [CancerDrugsDB]
Binding partners, no direction known: CCL17 [HPRD, InnateDB; PMID 12193695]; CCL22 [HPRD, InnateDB; PMID 12193695]; [this gene product] [HINT, HPRD, Lit-BM-17; PMID 7539925, 7534402, 19738201, 22623428]

Intercellular roles and location: adhesion, cell adhesion, cell surface, cell surface ligand, extracellular, intracellular, ligand, matrix adhesion, plasma membrane, plasma membrane transmembrane, receptor, secreted, transmembrane, transmembrane predicted

Target: VCAM1
Identifier: P19320
Protein name: Vascular cell adhesion protein 1